photosynthesis light reactions

Organism: Arabidopsis thaliana
Source: AraCyc 15.0

Steps:
1. hν [cytosol] + 2 plastoquinone + 4 H+ [out] + 2 H2O [in] => 2 plastoquinol + 4 H+ [in] + oxygen [in] (EC 1.10.3.9; PSII-RXN)
   enzyme: photosystem II, encoded by AT1G76450.1, AT4G15510.1, AT1G76570.1, AT2G28800.1, PsbE (ATCG00580.1), AT3G56650.1, AT2G30790.1, AT1G77090.1, AT5G11450.2; evidence: computational
   enzyme: photosystem II, encoded by PsbB (ATCG00680.1), PsbO-1 (AT5G66570.1), PsbD (ATCG00270.1), PsbA (ATCG00020.1), PsbC (ATCG00280.1); located in chloroplast thylakoid; evidence: computational
   enzyme: photosystem II, encoded by psbX (AT2G28800) + PPD6 (AT3G56650) + PPD5 (AT5G11450) + PPD4 (AT1G77090) + PPD3 (AT1G76450) + PPD2 (AT2G28605) + PPD1 (AT4G15510) + PsbY (AT1G67740.1) + PsbTc (ATCG00690.1) + PsbA (ATCG00020.1) + PsbD (ATCG00270.1) + PsbW (AT2G30570.1) + PsbX (AT2G06520.1) + PsbR (AT1G79040.1) + PsbO-1 (AT5G66570.1) + PsbB (ATCG00680.1) + PsbC (ATCG00280.1) + PsbE (ATCG00580.1) + PsbH (ATCG00710.1) + PsbI (ATCG00080.1) + PsbP (AT1G06680.1) + PsbQ-1 (AT4G21280.2) + PsbS (AT1G44575.1); located in chloroplast thylakoid; evidence: experimental
2. a plastoquinol + 2 oxidized plastocyanin [in] + 2 H+ [out] => a plastoquinone + 4 H+ [in] + 2 reduced plastocyanin [in] (EC 1.10.9.1; PLASTOQUINOL--PLASTOCYANIN-REDUCTASE-RXN)
   enzyme: ATCG00720.1, encoded by ATCG00720.1; evidence: computational
   enzyme: electron transporter, transferring electrons from cytochrome b6/f complex of photosystem II, encoded by AT4G03280.1
3. hν [cytosol] + a reduced plastocyanin [in] + an oxidized ferredoxin [iron-sulfur] cluster [out] => an oxidized plastocyanin [in] + a reduced ferredoxin [iron-sulfur] cluster [out] (EC 1.97.1.12; RXN-15479)
   enzyme: AT4G12800.2, encoded by AT4G12800.2
   enzyme: photosystem I, encoded by psaD1 + psaB + psaA + psaC + psaE2 + PsaN + PsaL + PsaH1 + PsaF + PsaK + PsaP (AT2G46820.1) + PsaB (ATCG00340.1) + PsaA (ATCG00350.1) + PsaD-1 (AT4G02770.1) + PsaC (ATCG01060.1) + PsaE-1 (AT4G28750.1) + PsaN (AT5G64040.2) + PsaL (AT4G12800.1) + PsaH-1 (AT3G16140.1) + PsaF (AT1G31330.1) + PsaK (AT1G30380.1) + PsaG (AT1G55670.1) + PsaO (AT1G08380.1); located in chloroplast thylakoid; evidence: computational
   enzyme: photosystem I, encoded by PsaL (AT4G12800.1); evidence: computational
   enzyme: PSI-D subunit, encoded by PsaD-2 (AT1G03130.1); evidence: computational
4. 2 reduced ferredoxin [iron-sulfur] cluster [out] + NADP+ [in] + H+ [in] => 2 oxidized ferredoxin [iron-sulfur] cluster [out] + NADPH [in] (EC 1.18.1.2; 1.18.1.2-RXN)
   enzyme: ferredoxin-NADP+ reductase, encoded by AT5G66190.1, AT1G30510.2, AT1G20020.1, AT4G05390.1; evidence: computational

Genes (48): AT1G76450, PPD1, AT1G76570, ALB3, psbB, PPD6, PPD5, AT1G77090, AT2G28605, PSBY, psbT, psbA, psbD, PSBW, PSBX, PSBR, PSBO1, psbC, psbE, psbH, psbI, PSBP-1, PSBQA, NPQ4, PSBP-2, petB, PETC, PSAL, PSAD-1, psaB, psaA, psaC, psaE2, PSAN, PsaH1, PSAF, PSAK, PSI-P, PSAE-1, PSAH-1, PSAG, PSAO, PSAD-2, FNR1, RFNR2, FNR2, RFNR1, FdC1

Identifier: PWY-101
Pathway class: Electron Transfer; Photosynthesis
Part of: oxygenic photosynthesis
Evidence: author statement, experimental
References: PMID 14871485

Summary:
Photosynthesis is composed of two processes, the light reactions and the dark reactions. The light reactons take place in the two photosystems - photosystem I and photosystem II, where light energy is harvested and is used to power the transfer of electrons from water, via a series of electron donors and acceptors, to the final acceptor NADP+, which is reduced to NADPH. The NADPH generated by the light reactions is used for sugar synthesis in the dark reactions.

The light reactions also generate a proton motive force across the thylakoid membrane, and the proton gradient is used to synthesize ATP. 

There are two general chemical reactions involved in the light reactions: water oxidation in photosystem II, and NADP reduction in photosystem I. Both of the photosystems are large multiprotein complexes contained within the thylakoid membranes of all types of plants, algae and cyanobacteria, and both photosystems capture the light by means of large antennae systems, consisting of chlorophylls and carotenoids.

photosystem II (PSII) utilizes solar energy for splitting water molecules, and transfers the electrons obtained from the water molecule via an electron transfer chain that ends with a plastoquinone.

The excitation of the photosystem II reaction center (RC) via light absorption by chlorophylls in the antenna drives the transfer of a very high potential electron from the cluster of four chlorophylls bound to the D1- and D2-proteins (known as P680) to a pheophytin acceptor, resulting in a P680* radical. The radical transfers the electron to a firmly bound a plastoquinone (PQ) called QA, which transfers it to a second, not firmly bound PQ, called QB. When QB is fully reduced and protonated to a plastoquinol (PQH2) form, it diffuses from the QB-binding site into the lipid matrix of the membrane (for more information about the mechanism of photosystem II, see photosystem II).

The path between the two photosystems is not direct. The QB plastoquinone first transfers the electrons to a third complex, the plastoquinol--plastocyanin reductase (better known as the cytochrome b6f complex, EC 1.10.99.1), where the electrons are transferred to the protein plastocyanin. Finally plastocyanin travels to photosystem I, and delivers the electrons to one of its components, P700, which is located on the inside of the thylakoids (the lumen).

photosystem I (PS I) catalyzes the light driven electron transfer from plastocyanin to a ferredoxin, which is on the stromal side of the membrane. As in photosystem II, photosystem I performs both light capturing and electron transfer. The light capturing is performed by the large antenna system that consists of 90 antenna chlorophylls and 22 carotenoids. The electron transport chain consists of six chlorophylls, two phylloquinones and three [4Fe-4S] iron-sulfur clusters.

The electron transfer chain of PS I starts with P700, a heterodimer of a chlorophyll a and a chlorophyll a' (the C13 epimer of chlorophyll a). As in photosystem II, a high energy electron is removed from P700 after excitation by light, and that electron is transferred through the system. The role of the electron delivered from photosystem II by plastocyanin is to re-reduce P700.

From P700 the electron is transferred stepwise to A (a chlorophyll a molecule), A0 (another chlorophyll a molecule), A1 (a phylloquinone molecule) and then through three 4Fe4S clusters, named FX, FA and FB. From the terminal 4Fe4S cluster, FB, the electron is transferred to the 2Fe2S cluster of a ferredoxin, which leaves photosystem I and transfers the electron to the ferredoxin-NADP oxidoreductase (EC 1.18.1.2), where NADP+ is finally reduced to NADPH. Under conditions of iron limitation, a flavodoxin may replace the ferredoxin [PMID 15977059].

Cyanobacterial PS I can exist in both trimeric and monomeric forms. The trimeric form has been shown to be the prominent oligomeric state at low light intensity. The monomeric unit of PSI from Synechococcus elongatus consists of 12 protein subunits, to which 127 cofactors are non-covalently bound. 

Some components of photosystem I and photosystem II in plants are different from those in photosynthetic microbes.
